FPR1, peptidylprolyl isomerase FPR1 (Saccharomyces cerevisiae S288c)
============================================================

Lipid-related gene in the LIPID MAPS Proteome Database (LMP007074). Gene ID 855587. UniProt P20081.

Synonyms: FKB1; RBP1
Alternate names: peptidylprolyl isomerase FPR1
EC Number: 5.2.1.8
GO function: macrolide binding (IDA); peptidyl-prolyl cis-trans isomerase activity (IDA)
GO process: chromatin organization (IGI); protein folding (IMP); protein peptidyl-prolyl isomerization (IDA); regulation of homoserine biosynthetic process (IGI)
GO component: cytoplasm (IEA)
Domains: Peptidyl-prolyl cis-trans isomerase, FKBP-type; Peptidyl-prolyl cis-trans isomerase, FKBP-type, domain